roxarsone (and nitarsone) degradation IV (MetaCyc pathway; reactions matched in BKMS-react)

1. (3-amino-4-hydroxyphenyl)arsonate + NADP+ + H2O = roxarsone (V) + NADPH + H+
   enzyme:  (EC 1.7.1.M3)
   note: natural substrates
   ids: MetaCyc RXN-22367
2. (3-amino-4-hydroxyphenyl)arsonate = (3-amino-4-hydroxyphenyl)arsonous acid
   enzyme: no enzyme assigned
   note: natural substrates
   ids: MetaCyc RXN-22374
3. arsanilate + NADP+ + H2O = nitarsone (V) + NADPH + H+
   enzyme:  (EC 1.7.1.M3)
   note: natural substrates
   ids: MetaCyc RXN-22373
4. arsanilate = (4-aminophenyl)arsonous acid
   enzyme: no enzyme assigned
   note: natural substrates
   ids: MetaCyc RXN-22375
5. (3-amino-4-hydroxyphenyl)arsonous acid = (3-amino-4-hydroxyphenyl)arsonous acid
   enzyme: no enzyme assigned
   note: natural substrates
   ids: MetaCyc RXN-22355
6. (4-aminophenyl)arsonous acid = (4-aminophenyl)arsonous acid
   enzyme: no enzyme assigned
   note: natural substrates
   ids: MetaCyc RXN-22357
Gene names in square brackets are Swiss-Prot proteins with that EC number.